EC 3.4.21.6: coagulation factor Xa (BRENDA) (part 2 of 18)
Reaction: selective cleavage of Arg-/-Thr and then Arg-/-Ile bonds in prothrombin to form thrombin

Protein (continued):
- further papers [Veyrat-Follet 2009, Roser-Jones 2010, Zhang 2010, Chafa 2009, Borensztajn 2010, Konishi 2010, Fadeeva 2010, Hirbawi 2010, Young 2011, Watson 2011, Yoshikawa 2011, Lee 2010, Kroh 2011, Majumder 2011, Pinto 2010, Al-Horani 2011, Kim 2010, Koklic 2014, Griffiths 2013, Ishihara 2015, Lechtenberg 2013, Ivanciu 2014, Boehm 2013, Bukowska 2013, Hollborn 2012]
- further papers [Nguyen 2014, Al-Sallami 2015, Henry 2014, Oe 2016, Koklic 2015, Dhar 2018, Yang 2015, Pryzdial 2016, Verhoef 2017, Gera 2018, Yegneswaran 2015]
- dog; Canis lupus familiaris [Leadley 2001b]
- enzyme modified with [5-(dimethylamino)-1-naphthalenesulfonyl]glutamylglycylarginyl chloromethyl ketone; Homo sapiens [Banerjee 2002a]
- gene fgl2; Mus musculus [Chan 2002]
- male Chinese individuals; Homo sapiens [Zhao 2009]
- male Spreague-Dawley; Rattus norvegicus [Heran 2000]
- male Wistar rats; Rattus norvegicus [Nomura 2007]
- mongrel dogs of either sex; Canis lupus familiaris [Chu 2001]
- patients undergoing elective total knee replacement; Homo sapiens [Turpie 2009]
- prothrombinase, enzyme complex consisting of factor Xa and factor Va, assembled in a calcium-dependent manner on the surface of phospholipid membranes; Homo sapiens [Hirbawi 2008]
- recombinant and inactive factor Xa(Asp322Asn,Ser419Ala); Homo sapiens [Sinha 1992]
- F10 (P00742); Homo sapiens [Adler 2002, Studelska 2003, Venkateswarlu 2002, Maignan 2000, Faure 2007, Singh 2008, Ilin 2019]
- F10 (P00742) (chymotrypsin treated factor Xa, i.e. des-Gla(1-44), lacking the Gla domain); Homo sapiens [Nar 2001]
- F10 (P00742) (enzyme from which the residues 1-44 of the light chain have been removed); Homo sapiens [Kamata 1998]
- P81428; Tropidechis carinatus [Loevgren 2013]
- Q58L91; Oxyuranus scutellatus [Loevgren 2013]

Reaction and mechanism:
- selective cleavage of Arg-/-Thr and then Arg-/-Ile bonds in prothrombin to form thrombin (residues His57, Asp102, and Ser195 form the catalytic triad at the active site cleft between the two subdomains); Homo sapiens [Faure 2007]
- selective cleavage of Arg-/-Thr and then Arg-/-Ile bonds in prothrombin to form thrombin (scutelarin has similar specificity); Homo sapiens, Bos taurus, Camelus bactrianus, Rattus norvegicus, Sus scrofa, Oryctolagus cuniculus, Canis lupus familiaris, Mammalia, Mus musculus [Liang 2003, Rezaie 2000, Monnaie 2000, Kalafatis 2002, Adler 2002, Banerjee 2002a, Banerjee 2002b, O'Brien 2003, Studelska 2003, Sperl 2000, Mueller 2002, Venkateswarlu 2002, Majumder 2003, Nishida 2001, Ibrahim 2001, Oliva 2003, Leadley 2001a, Gould 2003, Leadley 2001b, Erb 2002, Heran 2000, Hayashi 2001, Chopin 2000, Srivastava 2002, Buddai 2002]
- selective cleavage of Arg-/-Thr and then Arg-/-Ile bonds in prothrombin to form thrombin (scutelarin has similar specificity); further papers [Harrison 2002, Kalafatis 2003, Brufatto 2003, Maignan 2000, Pinto 2001, Choi-Sledeski 2003, Li 2000, Lorentsen 2003, Nar 2001, Pejler 2000, Chu 2001, Chu 2000]
- selective cleavage of Arg-/-Thr and then Arg-/-Ile bonds in prothrombin to form thrombin (scutelarin has similar specificity, Ser89 is critical for enzyme activity); Mus musculus [Chan 2002]
- selective cleavage of Arg-/-Thr and then Arg-/-Ile bonds in prothrombin to form thrombin (scutelarin has similar specificity, autolysis loop is formed by residues Arg143, Lys147, Arg150, and Arg154); Homo sapiens [Manithody 2002]
- selective cleavage of Arg-/-Thr and then Arg-/-Ile bonds in prothrombin to form thrombin (scutelarin has similar specificity, catalytic mechanism); Homo sapiens [Rezaie 2001]
- selective cleavage of Arg-/-Thr and then Arg-/-Ile bonds in prothrombin to form thrombin (scutelarin has similar specificity, catalytic residues are Ser195 and His57, mechanism); Homo sapiens [Verner 2001]
- selective cleavage of Arg-/-Thr and then Arg-/-Ile bonds in prothrombin to form thrombin (scutelarin has similar specificity, hydrolyzes two petide bonds in prothrombin having (Glu/Asp)-Gly-Arg-(Thr/Ile) as P3-P2-P1-P1' residues, glycine is not the best P2-residue, phenylalanine shows even higher activity at this position); Homo sapiens [Bianchini 2002]
- selective cleavage of Arg-/-Thr and then Arg-/-Ile bonds in prothrombin to form thrombin (scutelarin has similar specificity, most selective P'2-position, less selective P'1-position, and non-selective P'3-position); Bos taurus [Ludeman 2003]

Natural substrates and products:
- PD0313052 and argatroban, inhibitors of blood coagulation factors Xa and IIa, synergize to reduce thrombus weight and thrombin generation in vivo and in vitro; Homo sapiens [Gould 2006]
- annexin 2 acts as a receptor for factor Xa on the cell surface. It facilitates factor Xa activation of receptor PAR-1 but does not enhance coagulant function of factor Xa. Overexpression of tissue factor abolishes annexin 2 dependence on factor Xa signaling and diminishes binding to cell surface annexin 2, whereas selectively abolishing tissue factor promotes the annexin 2/factor Xa interaction; Homo sapiens [Bhattacharjee 2008]
- blood clot elongation is regulated by factor Xa formation by intrinsic tenase, i.e. factor VIIa and tissue factor complex, coagulation factors from plasma bind to tissue factor TF-expressing cells, become activated, dissociate, and diffuse into plasma to form enzymatic complexes on the membranes of activated platelets, overview; Homo sapiens [Panteleev 2006]
- coagulation factor Xa inhibits cancer cell migration via LIMK1-mediated cofilin inactivation through induction of myosin light chain phosphorylation and LIMK1 activation, overview; Homo sapiens [Borensztajn 2010]
- coagulation factor Xa is a serine protease that plays a crucial role during blood coagulation by converting prothrombin into thrombin, it drives tumor cells of epithelial, but not endothelial, origin into apoptosis through BH3-only protein Bim up-regulation, and enhances fibroblast survival, overview, signaling through protease-activated receptor 1, PAR-1, with rapid and transient desensitization of PAR-1 signaling, signaling pathway, overview; Homo sapiens [Borensztajn 2007]
- different anticoagulant mechanisms, overview; Homo sapiens [Faure 2007]
- effects of factor X on the respiratory function and asthmatic response in mice, factor X transcript levels and factor Xa activity are increased in lungs of asthmatic mice leading to a significant decrease in the thickness of the mucosal layer and in lung collagen deposition, factor Xa modulates airway remodeling, overview; Mus musculus [Shinagawa 2007]
- enzyme elicits a signaling response in C2C12 and NIH-3T3 fibroblast cells. ERK1/2 phosphorylation by factor Xa is dependent on protease-activated receptor PAR-2 cleavage and leads to fibroblast proliferation, migration, and differentiation into myofibroblasts; Mus musculus [Borensztajn 2008]
- enzyme is involved in the coagulation cascade; Homo sapiens [Maignan 2000]
- enzyme link between cancer and thrombosis appears to be a bidirectional relationship, physiological role of factor Xa, involvement in inflammation and diseases, physiological interactions, regulation, overview; Homo sapiens, Rattus norvegicus, Sus scrofa, Oryctolagus cuniculus [Leadley 2001a]
- factor Xa and thrombin evoke additive calcium and proinflammatory responses in endothelial cells subjected to coagulation, overview; Homo sapiens, Bos taurus [Daubie 2006]
- factor Xa can induce mesangial cell proliferation through the activation of extracellular regulated kinase via protease-activated receptor 2 in mesangial cells. Protease-activated receptor 2 may play a crucial role in the cell proliferation induced by factor Xa; Homo sapiens [Tanaka 2005]
- factor Xa inhibits the inhibition of the procoagulant function of activated factor V by activated protein C through proteolytic cleavages at Arg506, with a half-maximum inhibition of 2 nM, while the cleavage at Arg306, and Arg679 is not protected, protein S counteracted the inhibition by FXa of the Arg506 cleavage, whereas protein S and FXa yielded additive stimulatory effect of the cleavage at Arg306, activity with recombinant FVa Q306/Q679 and FVa Q506/Q679 variants, interaction analysis with 1.5-dansyl-Glu-Gly-Arg-inhibited factor Xa, overview; Homo sapiens [Norstrom 2006]
- properties of and indications for different enzyme inhibitors, overview, the enzyme is responsible for clot-associated procoagulant activity, enzyme inhibition lead to reduced platelet deposition and aggregation at thrombic sites; Homo sapiens [Leadley 2001b]
- roles of coagulation pathway and factor Xa in rat mesangioproliferative glomerulonephritis, initiation of the extrinsic coagulation pathway by activating coagulation factor X to factor Xa, factor Xa promote the proliferation of mesangial cells in culture, enzyme inhibitor DX-9065a treatment significantly ameliorated proteinuria in vivo in rats with a a significant reduction in the size of glomeruli, the total number of glomerular cells, and crescent formation, as well as abolishing phosphorylation of p44/42 MAP kinase on day 8, overview; Rattus norvegicus [Nomura 2007]
- the enzyme is regulated by sequential occupancy of a pair of linked lipid binding sites, each of which have different minimum ligand structural requirements to induce structural changes; Homo sapiens [Banerjee 2002a]
- the enzyme is responsible for clot-associated procoagulant activity; Canis lupus familiaris [Leadley 2001b]
- treatment with factor Xa markedly diminishes the migration of different cancer cell lines from breast, lung and colon. Factor Xa mediates inhibition of cancer cell migration specifically and dose dependently. It acts via protease-activated receptor-1 dependent signaling. The G protein alpha 1 pathway is not involved in signaling; Homo sapiens [Borensztajn 2009]
- factor VIII + H2O -> ? (factor Xa proteolytically activates Factor VIII by cleaving P1 residues Arg372, Arg740, and Arg1689. Factor Xa also catalyzes inactivating cleavages that occur on a slower time scale than the activating ones); Homo sapiens [Griffiths 2013]
- protease-activated receptor 1 + H2O -> activated protease-activated receptor 1 + ?; Mus musculus [Oe 2016]
- protease-activated receptor 1 + H2O -> activated protease-activated receptor 1 + ? (PAR-1 activation mediates activation of phospholipase C in endothelial cells); Homo sapiens, Bos taurus [Daubie 2006]
- protease-activated receptor 2 + H2O -> activated protease-activated receptor 2 + ?; Mus musculus [Oe 2016]
- protease-activated receptor 2 + H2O -> activated protease-activated receptor 2 + ? (PAR-2 activation mediates activation of phospholipase C in endothelial cells); Homo sapiens, Bos taurus [Daubie 2006]
- prothrombin + H2O -> ? (factor Xaalpha is predominantly responsible for thrombin generation. Slow conversion to factor Xabeta coordinates coagulation and the initiation of fibrinolysis at sites of thrombinase assembly); Bos taurus [Pryzdial 1996]
- prothrombin + H2O -> ? (gamma-carboxylation of prothrombin is required for cleavage); Tropidechis carinatus, Oxyuranus scutellatus [Loevgren 2013]
- prothrombin + H2O -> ? (major role is the activation of prothrombin); Bos taurus [Jesty 1976]
- prothrombin + H2O -> thrombin + ?; Homo sapiens, Bos taurus, Camelus bactrianus, Rattus norvegicus, Mus musculus [Manithody 2002, Banerjee 2002a, Rezaie 2001, Sperl 2000, Ibrahim 2001, Oliva 2003, Hayashi 2001, Bianchini 2002, Buddai 2002, Harrison 2002, Chan 2002, Choi-Sledeski 2003, Li 2000, Nar 2001, Pejler 2000, Chu 2000, Steffel 2009, Chafa 2009, Kroh 2011, Koklic 2015, Yang 2015, Verhoef 2017, Gera 2018]
- prothrombin + H2O -> thrombin + ? (activation, a first cleavage of prothrombin by prothrombinase at Arg320 produces the active intermediate meizothrombin, while the second cleavage at Arg271 produces thrombin); Homo sapiens [Hirbawi 2010]
- prothrombin + H2O -> thrombin + ? (activation, interaction of factor Xa with factor Va promotes prothrombin activation); Homo sapiens [Kim 2010]
- prothrombin + H2O -> thrombin + ? (acts within the prothrombinase complex); Homo sapiens [Rezaie 2000]

References:
[Jesty 1976] Jesty, J.; Nemerson, Y. The activation of bovine coagulation factor X (1976), Methods Enzymol., 45, 95-107.
[Pryzdial 1996] Pryzdial, E.L.G.; Kessler, G.E. Kinetics of blood coagulation factor Xaalpha autoproteolytic conversion to factor Xabeta. Effect on inhibition by antithrombin, prothrombinase assembly, and enzyme activity (1996), J. Biol. Chem., 271, 16621-16626.
[Kamata 1998] Kamata, K.; Kawamoto, H.; Honma, T.; Iwama, T.; Kim, S.H. Structural basis for chemical inhibition of human blood coagulation factor Xa (1998), Proc. Natl. Acad. Sci. USA, 95, 6630-6635.
[Sinha 1992] Sinha, U.; Hancock, T.E.; Lin, P.H.; Hollenbach, S.; Wolf, D.L. Expression, purification, and characterization of inactive human coagulation factor Xa (Asn322Ala419) (1992), Protein Expr. Purif., 3, 518-524.
[Liang 2003] Liang, A.M.; Light, D.R.; Kochanny, M.; Rumennik, G.; Trinh, L.; Lentz, D.; Post, J.; Morser, J.; Snider, M. Discovery and characterization of a potent and selective non-amidine inhibitor of human factor Xa (2003), Biochem. Pharmacol., 65, 1407-1418.
[Rezaie 2000] Rezaie, A.R.; He, X. Sodium binding site of factor Xa: role of sodium in the prothrombinase complex (2000), Biochemistry, 39, 1817-1825.
[Monnaie 2000] Monnaie, D.; Arosio, D.; Griffon, N.; Rose, T.; Rezaie, A.R.; Di Cera, E. Identification of a binding site for quaternary amines in factor Xa (2000), Biochemistry, 39, 5349-5354.
[Kalafatis 2002] Kalafatis, M.; Beck, D.O. Identification of a binding site for blood coagulation factor Xa on the heavy chain of factor Va. Amino acid residues 323-331 of factor V represent an interactive site for activated factor X (2002), Biochemistry, 41, 12715-12728.
[Adler 2002] Adler, M.; Kochanny, M.J.; Ye, B.; Rumennik, G.; Light, D.R.; Biancalana, S.; Whitlow, M. Crystal structures of two potent nonamidine inhibitors bound to factor Xa (2002), Biochemistry, 41, 15514-15523.
[Manithody 2002] Manithody, C.; Yang, L.; Rezaie, A.R. Role of basic residues of the autolysis loop in the catalytic function of factor Xa (2002), Biochemistry, 41, 6780-6788.
[Banerjee 2002a] Banerjee, M.; Drummond, D.C.; Srivastava, A.; Daleke, D.; Lentz, B.R. Specificity of soluble phospholipid binding sites on human factor Xa (2002), Biochemistry, 41, 7751-7762.
[Banerjee 2002b] Banerjee, M.; Majumder, R.; Weinreb, G.; Wang, J.; Lentz, B.R. role of procoagulant lipids in human prothrombin activation. 2. Soluble phosphatidylserine upregulates and directs factor Xa to appropriate peptide bonds in prothrombin (2002), Biochemistry, 41, 950-957.
[O'Brien 2003] O'Brien, L.A.; Stafford, A.R.; Fredenburgh, J.C.; Weitz, J.I. Glycosaminoglycans bind factor Xa in a Ca2+-dependent fashion and modulate its catalytic activity (2003), Biochemistry, 42, 13091-13098.
[Studelska 2003] Studelska, D.R.; McDowell, L.M.; Adler, M.; O'Connor, R.D.; Mehta, A.K.; Guilford, W.J.; Dallas, J.L.; Arnaiz, D.; Light, D.R.; Schaefer, J. Conformation of a bound inhibitor of blood coagulant factor Xa (2003), Biochemistry, 42, 7942-7949.
[Rezaie 2001] Rezaie, A.R.; Yang, L. Probing the molecular basis of factor Xa specificity by mutagenesis of the serpin, antithrombin (2001), Biochim. Biophys. Acta, 1528, 167-176.
[Sperl 2000] Sperl, S.; Bergner, A.; Sturzebecher, J.; Magdolen, V.; Bode, W.; Moroder, L. Urethanyl-3-amidinophenylalanine derivatives as inhibitors of factor Xa. X-ray crystal structure of a trypsin/inhibitor complex and modeling studies (2000), Biol. Chem., 381, 321-329.
[Mueller 2002] Mueller, M.M.; Sperl, S.; Sturzebecher, J.; Bode, W.; Moroder, L. (R)-3-amidinophenylalanine-derived inhibitors of factor Xa with a novel active-site binding mode (2002), Biol. Chem., 383, 1185-1191.
[Venkateswarlu 2002] Venkateswarlu, D.; Perera, L.; Darden, T.; Pedersen, L.G. Structure and dynamics of zymogen human blood coagulation factor X (2002), Biophys. J., 82, 1190-1206.
[Majumder 2003] Majumder, R.; Wang, J.; Lentz, B.R. Effects of water-soluble phosphatidylserine on bovine factor Xa: functional and structural changes plus dimerization (2003), Biophys. J., 84, 1238-1251.
[Nishida 2001] Nishida, H.; Miyazaki, Y.; Kitamura, Y.; Ohashi, M.; Matsusue, T.; Okamoto, A.; Hosaka, Y.; Ohnishi, S.; Mochizuki, H. Synthesis and evaluation of 1-arylsulfonyl-3-piperazinone derivatives as factor Xa inhibitor (2001), Chem. Pharm. Bull., 49, 1237-1244.
[Ibrahim 2001] Ibrahim, M.A.; Ghazy, A.H.M.; Maharem, T.M.; Khalil, M.I. Factor Xa (FXa) inhibitor from the nymphs of the camel tick Hyalomma dromedarii (2001), Comp. Biochem. Physiol. B, 130B, 501-512.
[Oliva 2003] Oliva, M.L.V.; Andrade, S.A.; Juliano, M.A.; Sallai, R.C.; Torquato, R.J.; Sampaio, M.U.; Pott, V.J.; Sampaio, C.A.M. Kinetic characterization of factor Xa binding using a quenched fluorescent substrate based on the reactive site of factor Xa inhibitor from Bauhinia ungulata seeds (2003), Curr. Med. Chem., 10, 1085-1093.
[Leadley 2001a] Leadley, R.J., Jr.; Chi, L.; Porcari, A.R. Non-hemostatic activity of coagulation factor Xa: potential implications for various diseases (2001), Curr. Opin. Pharmacol., 1, 169-175.
[Gould 2003] Gould, W.R.; Leadley, R.J. Recent advances in the discovery and development of direct coagulation factor Xa inhibitors (2003), Curr. Pharm. Des., 9, 2337-2347.
[Leadley 2001b] Leadley, R.J., Jr. Coagulation factor Xa inhibition: biological background and rationale (2001), Curr. Top. Med. Chem., 1, 151-159.
[Erb 2002] Erb, E.M.; Stenflo, J.; Drakenberg, T. Interaction of bovine coagulation factor X and its glutamic-acid-containing fragments with phospholipid membranes. A surface plasmon resonance study (2002), Eur. J. Biochem., 269, 3041-3046.
[Heran 2000] Heran, C.; Morgan, S.; Kasiewski, C.; Bostwick, J.; Bentley, R.; Klein, S.; Chu, V.; Brown, K.; Colussi, D.; Czekaj, M.; Perrone, M.; Leadley, R. Antithrombotic efficacy of RPR208566, a novel factor Xa inhibitor, in a rat model of carotid artery thrombosis (2000), Eur. J. Pharmacol., 389, 201-207.
[Hayashi 2001] Hayashi, M.; Matsuo, A.; Nakamoto, H.; Aisaka, K. Antithrombotic effects of a synthetic inhibitor of activated factor X, JTV-803, in animals (2001), Eur. J. Pharmacol., 412, 61-66.
[Ludeman 2003] Ludeman, J.P.; Pike, R.N.; Bromfield, K.M.; Duggan, P.J.; Cianci, J.; Le Bonniec, B.; Whisstock, J.C.; Bottomley, S.P. Determination of the P'1, P'2 and P'3 subsite-specificity of factor Xa (2003), Int. J. Biochem. Cell Biol., 35, 221-225.
[Chopin 2000] Chopin, V.; Salzet, M.; Baert, J.L.; Vandenbulcke, F.; Sautiere, P.E.; Kerckaert, J.P.; Malecha, J. Therostasin, a novel clotting factor Xa inhibitor from the rhynchobdellid leech, Theromyzon tessulatum (2000), J. Biol. Chem., 275, 32701-32707.
[Srivastava 2002] Srivastava, A.; Wang, J.; Majumder, R.; Rezaie, A.R.; Stenflo, J.; Esmon, C.T.; Lentz, B.R. Localization of phosphatidylserine binding sites to structural domains of factor Xa (2002), J. Biol. Chem., 277, 1855-1863.
[Bianchini 2002] Bianchini, E.P.; Louvain, V.B.; Marque, P.E.; Juliano, M.A.; Juliano, L.; Le Bonniec, B.F. Mapping of the catalytic groove preferences of factor Xa reveals an inadequate selectivity for its macromolecule substrates (2002), J. Biol. Chem., 277, 20527-20534.
[Buddai 2002] Buddai, S.K.; Toulokhonova, L.; Bergum, P.W.; Vlasuk, G.P.; Krishnaswamy, S. Nematode anticoagulant protein c2 reveals a site on factor Xa that is important for macromolecular substrate binding to human prothrombinase (2002), J. Biol. Chem., 277, 26689-26698.
[Harrison 2002] Harrison, L.M.; Nerlinger, A.; Bungiro, R.D.; Cordova, J.L.; Kuzmic, P.; Cappello, M. Molecular characterization of Ancylostoma inhibitors of coagulation factor Xa. Hookworm anticoagulant activity in vitro predicts parasite bloodfeeding in vivo (2002), J. Biol. Chem., 277, 6223-6229.
[Kalafatis 2003] Kalafatis, M.; Beck, D.O.; Mann, K.G. Structural requirements for expression of factor Va activity (2003), J. Biol. Chem., 278, 33550-33561.
[Brufatto 2003] Brufatto, N.; Nesheim, M.E. Analysis of the kinetics of prothrombin activation and evidence that two equilibrating forms of prothrombinase are involved in the process (2003), J. Biol. Chem., 278, 6755-6764.
[Chan 2002] Chan, C.W.; Chan, M.W.; Liu, M.; Fung, L.; Cole, E.H.; Leibowitz, J.L.; Marsden, P.A.; Clark, D.A.; Levy, G.A. Kinetic analysis of a unique direct prothrombinase, fgl2, and identification of a serine residue critical for the prothrombinase activity (2002), J. Immunol., 168, 5170-5177.
[Maignan 2000] Maignan, S.; Guilloteau, J.P.; Pouzieux, S.; Choi-Sledeski, Y.M.; Becker, M.R.; Klein, S.I.; Ewing, W.R.; Pauls, H.W.; Spada, A.P.; Mikol, V. Crystal structures of human factor Xa complexed with potent inhibitors (2000), J. Med. Chem., 43, 3226-3232.
[Verner 2001] Verner, E.; Katz, B.A.; Spencer, J.R.; Allen, D.; Hataye, J.; Hruzewicz, W.; Hui, H.C.; Kolesnikov, A.; Li, Y.; Luong, C.; Martelli, A.; Radika, K.; Rai, R.; She, M.; Shrader, W.; Sprengeler, P.A.; Trapp, S.; Wang, J.; Young, W.B.; Mackman, R.L. Development of serine protease inhibitors displaying a multicentered short 2.3 ANG hydrogen bond binding mode: inhibitors of urokinase-type plasminogen activator and factor Xa (2001), J. Med. Chem., 44, 2753-2771.
[Pinto 2001] Pinto, D.J.; Orwat, M.J.; Wang, S.; Fevig, J.M.; Quan, M.L.; Amparo, E.; Cacciola, J.; Rossi, K.A.; Alexander, R.S.; Smallwood, A.M.; Luettgen, J.M.; Liang, L.; Aungst, B.J.; Wright, M.R.; Knabb, R.M.; Wong, P.C.; Wexler, R.R.; Lam, P.Y. Discovery of 1-[3-(aminomethyl)phenyl]-N-3-fluoro-[2'-(methylsulfonyl)-[1,1'-biphenyl]-4 -yl]-3-(trifluoromethyl)-1H-pyrazole-5-carboxamide (DPC423), a highly potent, selective, and orally bioavailable inhibitor of blood coagulation factor Xa (2001), J. Med. Chem., 44, 566-578.
[Choi-Sledeski 2003] Choi-Sledeski, Y.M.; Kearney, R.; Poli, G.; Pauls, H.; Gardner, C.; Gong, Y.; Becker, M.; Davis, R.; Spada, A.; Liang, G.; Chu, V.; Brown, K.; Collussi, D.; Leadley, R.Jr.; Rebello, S.; Moxey, P.; Morgan, S.; Bentley, R.; Kasiewski, C.; Maignan, S.; Guilloteau, J.P.; Mikol, V. Discovery of an orally efficacious inhibitor of coagulation factor Xa which incorporates a neutral P1 ligand (2003), J. Med. Chem., 46, 681-684.
[Li 2000] Li, Y.; Spencer, F.A.; Ball, S.; Becker, R.C. Inhibition of platelet-dependent prothrombinase activity and thrombin generation by glycoprotein IIb/IIIa receptor-directed antagonists: potential contributing mechanism of benefit in acute coronary syndromes (2000), J. Thromb. Thrombolysis, 10, 69-76.
[Lorentsen 2003] Lorentsen, R.H.; Moller, C.H.; Etzerodt, M.; Thogersen, H.C.; Holtet, T.L. Substrate turnover and inhibitor binding as selection parameters in directed evolution of blood coagulation factor Xa (2003), Org. Biomol. Chem., 1, 1657-1663.
[Nar 2001] Nar, H.; Bauer, M.; Schmid, A.; Stassen, J.M.; Wienen, W.; Priepke, H.W.M.; Kauffmann, I.K.; Ries, U.J.; Hauel, N.H. Structural basis for inhibition promiscuity of dual specific thrombin and factor Xa blood coagulation inhibitors (2001), Structure, 9, 29-37.
[Pejler 2000] Pejler, G.; Lunderius, C.; Tomasini-Johansson, B. Macrophages synthesize factor X and secrete factor X/Xa-containing prothrombinase activity into the surrounding medium (2000), Thromb. Haemost., 84, 429-435.
[Chu 2001] Chu, V.; Brown, K.; Colussi, D.; Gao, J.; Bostwick, J.; Kasiewski, C.; Bentley, R.; Morgan, S.; Guertin, K.; Pauls, H.W.; Gong, Y.; Zulli, A.; Perrone, M.H.; Dunwiddie, C.T.; Leadley, R.J. Pharmacological characterization of a novel factor Xa inhibitor, FXV673 (2001), Thromb. Res., 103, 309-324.
[Chu 2000] Chu, V.; Brown, K.; Colussi, D.; Choi, Y.M.; Green, D.; Pauls, H.W.; Spada, A.P.; Perrone, M.H.; Leadley, R.J.; Dunwiddie, C.T. In vitro characterization of a novel factor Xa inhibitor, RPR 130737 (2000), Thromb. Res., 99, 71-82.
[Tanaka 2005] Tanaka, M.; Arai, H.; Liu, N.; Nogaki, F.; Nomura, K.; Kasuno, K.; Oida, E.; Kita, T.; Ono, T. Role of coagulation factor Xa and protease-activated receptor 2 in human mesangial cell proliferation (2005), Kidney Int., 67, 2123-2133.
[Shinagawa 2007] Shinagawa, K.; Martin, J.A.; Ploplis, V.A.; Castellino, F.J. Coagulation factor Xa modulates airway remodeling in a murine model of asthma (2007), Am. J. Respir. Crit. Care Med., 175, 136-143.
[Daubie 2006] Daubie, V.; Cauwenberghs, S.; Senden, N.H.; Pochet, R.; Lindhout, T.; Buurman, W.A.; Heemskerk, J.W. Factor Xa and thrombin evoke additive calcium and proinflammatory responses in endothelial cells subjected to coagulation (2006), Biochim. Biophys. Acta, 1763, 860-869.
[Panteleev 2006] Panteleev, M.A.; Ovanesov, M.V.; Kireev, D.A.; Shibeko, A.M.; Sinauridze, E.I.; Ananyeva, N.M.; Butylin, A.A.; Saenko, E.L.; Ataullakhanov, F.I. Spatial propagation and localization of blood coagulation are regulated by intrinsic and protein C pathways, respectively (2006), Biophys. J., 90, 1489-1500.
[Faure 2007] Faure, G.; Gowda, V.T.; Maroun, R.C. Characterization of a human coagulation factor Xa-binding site on Viperidae snake venom phospholipases A2 by affinity binding studies and molecular bioinformatics (2007), BMC Struct. Biol., 7, 82.
[Borensztajn 2007] Borensztajn, K.S.; Bijlsma, M.F.; Groot, A.P.; Brueggemann, L.W.; Versteeg, H.H.; Reitsma, P.H.; Peppelenbosch, M.P.; Spek, C.A. Coagulation factor Xa drives tumor cells into apoptosis through BH3-only protein Bim up-regulation (2007), Exp. Cell Res., 313, 2622-2633.
[Norstrom 2006] Norstrom, E.A.; Tran, S.; Steen, M.; Dahlbaeck, B. Effects of factor Xa and protein S on the individual activated protein C-mediated cleavages of coagulation factor Va (2006), J. Biol. Chem., 281, 31486-31494.
[Gould 2006] Gould, W.R.; McClanahan, T.B.; Welch, K.M.; Baxi, S.M.; Saiya-Cork, K.; Chi, L.; Johnson, T.R.; Leadley, R.J. Inhibitors of blood coagulation factors Xa and IIa synergize to reduce thrombus weight and thrombin generation in vivo and in vitro (2006), J. Thromb. Haemost., 4, 834-841.
[Nomura 2007] Nomura, K.; Liu, N.; Nagai, K.; Hasegawa, T.; Kobayashi, I.; Nogaki, F.; Tanaka, M.; Arai, H.; Fukatsu, A.; Kita, T.; Ono, T. Roles of coagulation pathway and factor Xa in rat mesangioproliferative glomerulonephritis (2007), Lab. Invest., 87, 150-160.
[Hirbawi 2008] Hirbawi, J.; Bukys, M.A.; Barhoover, M.A.; Erdogan, E.; Kalafatis, M. Role of the acidic hirudin-like COOH-terminal amino acid region of factor Va heavy chain in the enhanced function of prothrombinase (2008), Biochemistry, 47, 7963-7974.
[Singh 2008] Singh, N.; Briggs, J.M. Molecular dynamics simulations of Factor Xa: insight into conformational transition of its binding subsites (2008), Biopolymers, 89, 1104-1113.
[Bhattacharjee 2008] Bhattacharjee, G.; Ahamed, J.; Pawlinski, R.; Liu, C.; Mackman, N.; Ruf, W.; Edgington, T.S. Factor Xa binding to annexin 2 mediates signal transduction via protease-activated receptor 1 (2008), Circ. Res., 102, 457-464.
[Turpie 2009] Turpie, A.G.; Bauer, K.A.; Davidson, B.L.; Fisher, W.D.; Gent, M.; Huo, M.H.; Sinha, U.; Gretler, D.D.; Gretler, D.D. A randomized evaluation of betrixaban, an oral factor Xa inhibitor, for prevention of thromboembolic events after total knee replacement (EXPERT) (2009), Thromb. Haemost., 101, 68-76.
[Borensztajn 2009] Borensztajn, K.; Bijlsma, M.F.; Reitsma, P.H.; Peppelenbosch, M.P.; Spek, C.A. Coagulation Factor Xa inhibits cancer cell migration via protease-activated receptor-1 activation (2009), Thromb. Res., 124, 219-225.
[Borensztajn 2008] Borensztajn, K.; Peppelenbosch, M.P.; Spek, C.A. Factor Xa: at the crossroads between coagulation and signaling in physiology and disease (2008), Trends Mol. Med., 14, 429-440.
[Zhao 2009] Zhao, X.; Sun, P.; Zhou, Y.; Liu, Y.; Zhang, H.; Mueck, W.; Kubitza, D.; Bauer, R.J.; Zhang, H.; Cui, Y. Safety, pharmacokinetics and pharmacodynamics of single/multiple doses of the oral, direct factor Xa inhibitor rivaroxaban in healthy Chinese subjects (2009), Br. J. Clin. Pharmacol., 68, 77-88.
[Steffel 2009] Steffel, J.; Luescher, T.F. Novel anticoagulants in clinical development: focus on factor Xa and direct thrombin inhibitors (2009), J. Cardiovasc. Med., 10, 616-623.
[Veyrat-Follet 2009] Veyrat-Follet, C.; Vivier, N.; Trellu, M.; Dubruc, C.; Sanderink, G.J. The pharmacokinetics of idraparinux, a long-acting indirect factor Xa inhibitor: population pharmacokinetic analysis from phase III clinical trials (2009), J. Thromb. Haemost., 7, 559-565.
[Roser-Jones 2010] Roser-Jones, C.; Becker, R.C. Apixaban: an emerging oral factor Xa inhibitor (2010), J. Thromb. Thrombolysis, 29, 141-146.
[Zhang 2010] Zhang, D.; He, K.; Raghavan, N.; Wang, L.; Crain, E.J.; He, B.; Xin, B.; Luettgen, J.M.; Wong, P.C. Metabolism, pharmacokinetics and pharmacodynamics of the factor Xa inhibitor apixaban in rabbits (2010), J. Thromb. Thrombolysis, 29, 70-80.
[Chafa 2009] Chafa, O.; Tagzirt, M.; Tapon-Bretaudiere, J.; Reghis, A.; Fischer, A.M.; LeBonniec, B.F. Characterization of a homozygous Gly11Val mutation in the Gla domain of coagulation factor X (2009), Thromb. Res., 124, 144-148.
[Borensztajn 2010] Borensztajn, K.; Peppelenbosch, M.P.; Spek, C.A. Coagulation Factor Xa inhibits cancer cell migration via LIMK1-mediated cofilin inactivation (2010), Thromb. Res., 125, e323-e328.
[Konishi 2010] Konishi, N.; Hiroe, K.; Kawamura, M. Synergistic effect of a factor Xa inhibitor, TAK-442, and antiplatelet agents on whole blood coagulation and arterial thrombosis in rats (2010), Thromb. Res., 126, 124-129.
[Fadeeva 2010] Fadeeva, O.A.; Panteleev, M.A.; Karamzin, S.S.; Balandina, A.N.; Smirnov, I.V.; Ataullakhanov, F.I. Thromboplastin immobilized on polystyrene surface exhibits kinetic characteristics close to those for the native protein and activates in vitro blood coagulation similarly to thromboplastin on fibroblasts (2010), Biochemistry (Moscow), 75, 734-743.
[Hirbawi 2010] Hirbawi, J.; Vaughn, J.L.; Bukys, M.A.; Vos, H.L.; Kalafatis, M. Contribution of amino acid region 659-663 of Factor Va heavy chain to the activity of factor Xa within prothrombinase (2010), Biochemistry, 49, 8520-8534.
[Young 2011] Young, R.J.; Adams, C.; Blows, M.; Brown, D.; Burns-Kurtis, C.L.; Chan, C.; Chaudry, L.; Convery, M.A.; Davies, D.E.; Exall, A.M.; Foster, G.; Harling, J.D.; Hortense, E.; Irvine, S.; Irving, W.R.; Jackson, S.; Kleanthous, S.; Pateman, A.J.; Patikis, A.N.; Roethka, T.J.; Senger, S.; Stelman, G.J.; Toomey, J.R. Structure and property based design of factor Xa inhibitors: pyrrolidin-2-ones with aminoindane and phenylpyrrolidine P4 motifs (2011), Bioorg. Med. Chem. Lett., 21, 1582-1587.
[Watson 2011] Watson, N.S.; Adams, C.; Belton, D.; Brown, D.; Burns-Kurtis, C.L.; Chaudry, L.; Chan, C.; Convery, M.A.; Davies, D.E.; Exall, A.M.; Harling, J.D.; Irvine, S.; Irving, W.R.; Kleanthous, S.; McLay, I.M.; Pateman, A.J.; Patikis, A.N.; Roethke, T.J.; Senger, S.; Stelman, G.J.; Toomey, J.R.; West, R.I.; Whittaker, C. The discovery of potent and long-acting oral factor Xa inhibitors with tetrahydroisoquinoline and benzazepine P4 motifs (2011), Bioorg. Med. Chem. Lett., 21, 1588-1592.
[Yoshikawa 2011] Yoshikawa, K.; Yoshino, T.; Yokomizo, Y.; Uoto, K.; Naito, H.; Kawakami, K.; Mochizuki, A.; Nagata, T.; Suzuki, M.; Kanno, H.; Takemura, M.; Ohta, T. Design, synthesis and SAR of novel ethylenediamine and phenylenediamine derivatives as factor Xa inhibitors (2011), Bioorg. Med. Chem. Lett., 21, 2133-2140.
[Lee 2010] Lee, C.J.; Wu, S.; Eun, C.; Pedersen, L.G. A revisit to the one form kinetic model of prothrombinase (2010), Biophys. Chem., 149, 28-33.
[Kroh 2011] Kroh, H.K.; Panizzi, P.; Tchaikovski, S.; Baird, T.R.; Wei, N.; Krishnaswamy, S.; Tans, G.; Rosing, J.; Furie, B.; Furie, B.C.; Bock, P.E. Active site-labeled prothrombin inhibits prothrombinase in vitro and thrombosis in vivo (2011), J. Biol. Chem., 286, 23345-23356.
[Majumder 2011] Majumder, R.; Liang, X.; Quinn-Allen, M.A.; Kane, W.H.; Lentz, B.R. Modulation of prothrombinase assembly and activity by phosphatidylethanolamine (2011), J. Biol. Chem., 286, 35535-35542.
[Pinto 2010] Pinto, D.; Smallheer, J.; Cheney, D.; Knabb, R.; Wexler, R. Factor Xa inhibitors: Next-generation antithrombotic agents (2010), J. Med. Chem., 53, 6243-6274.
[Al-Horani 2011] Al-Horani, R.A.; Liang, A.; Desai, U.R. Designing nonsaccharide, allosteric activators of antithrombin for accelerated inhibition of factor Xa (2011), J. Med. Chem., 54, 6125-6138.
[Kim 2010] Kim, P.Y.; Nesheim, M.E. Down regulation of prothrombinase by activated protein C during prothrombin activation (2010), Thromb. Haemost., 104, 61-70.
[Koklic 2014] Koklic, T.; Majumder, R.; Lentz, B.R. Ca2+ switches the effect of PS-containing membranes on Factor Xa from activating to inhibiting: implications for initiation of blood coagulation (2014), Biochem. J., 462, 591-601.
[Griffiths 2013] Griffiths, A.E.; Wintermute, J.; Newell-Caito, J.L.; Fay, P.J. Residues flanking scissile bonds in Factor VIII modulate rates of cleavage and proteolytic activation catalyzed by Factor Xa (2013), Biochemistry, 52, 8060-8068.
[Loevgren 2013] Loevgren, A. Recombinant snake venom prothrombin activators (2013), Bioengineered, 4, 153-157.
[Ishihara 2015] Ishihara, T.; Koga, Y.; Iwatsuki, Y.; Hirayama, F. Identification of potent orally active factor Xa inhibitors based on conjugation strategy and application of predictable fragment recommender system (2015), Bioorg. Med. Chem., 23, 277-289.
[Lechtenberg 2013] Lechtenberg, B.C.; Murray-Rust, T.A.; Johnson, D.J.; Adams, T.E.; Krishnaswamy, S.; Camire, R.M.; Huntington, J.A. Crystal structure of the prothrombinase complex from the venom of Pseudonaja textilis (2013), Blood, 122, 2777-2783.
[Ivanciu 2014] Ivanciu, L.; Krishnaswamy, S.; Camire, R.M. New insights into the spatiotemporal localization of prothrombinase in vivo (2014), Blood, 124, 1705-1714.
[Boehm 2013] Boehm, A.; Floesser, A.; Ermler, S.; Fender, A.C.; Lueth, A.; Kleuser, B.; Schroer, K.; Rauch, B.H. Factor-Xa-induced mitogenesis and migration require sphingosine kinase activity and S1P formation in human vascular smooth muscle cells (2013), Cardiovasc. Res., 99, 505-513.
[Bukowska 2013] Bukowska, A.; Zacharias, I.; Weinert, S.; Skopp, K.; Hartmann, C.; Huth, C.; Goette, A. Coagulation factor Xa induces an inflammatory signalling by activation of protease-activated receptors in human atrial tissue (2013), Eur. J. Pharmacol., 718, 114-123.
[Hollborn 2012] Hollborn, M.; Kohen, L.; Werschnik, C.; Tietz, L.; Wiedemann, P.; Bringmann, A. Activated blood coagulation factor X (FXa) induces angiogenic growth factor expression in human retinal pigment epithelial cells (2012), Invest. Ophthalmol. Vis. Sci., 53, 5930-5939.
[Nguyen 2014] Nguyen, C.N.; Cruz, A.; Gilson, M.K.; Kurtzman, T. Thermodynamics of Water in an Enzyme Active Site: Grid-based hydration analysis of coagulation factor Xa (2014), J. Chem. Theory Comput., 10, 2769-2780.
[Al-Sallami 2015] Al-Sallami, H.S.; Medlicott, N.J. Investigation of an anti-activated factor X (anti-Xa) assay for the quantification of enoxaparin in human plasma (2015), J. Pharm. Pharmacol., 67, 209-214.
[Henry 2014] Henry, B.L.; Desai, U.R. Sulfated low molecular weight lignins, allosteric inhibitors of coagulation proteinases via the heparin binding site, significantly alter the active site of thrombin and factor Xa compared to heparin (2014), Thromb. Res., 134, 1123-1129.
[Oe 2016] Oe, Y.; Hayashi, S.; Fushima, T.; Sato, E.; Kisu, K.; Sato, H.; Ito, S.; Takahashi, N. Coagulation factor Xa and protease-activated receptor 2 as novel therapeutic targets for diabetic nephropathy (2016), Arterioscler. Thromb. Vasc. Biol., 36, 1525-1533 .
[Koklic 2015] Koklic, T.; Chattopadhyay, R.; Majumder, R.; Lentz, B.R. Factor Xa dimerization competes with prothrombinase complex formation on platelet-like membrane surfaces (2015), Biochem. J., 467, 37-46 .
[Dhar 2018] Dhar, A.; Sadiq, F.; Anstee, Q.M.; Levene, A.P.; Goldin, R.D.; Thursz, M.R. Thrombin and factor Xa link the coagulation system with liver fibrosis (2018), BMC Gastroenterol., 18, 60 .
[Yang 2015] Yang, J.; Su, G.; Ren, Y.; Chen, Y. Synthesis of 3,4-diaminobenzoyl derivatives as factor Xa inhibitors (2015), Eur. J. Med. Chem., 101, 41-51 .
[Ilin 2019] Ilin, I.; Lipets, E.; Sulimov, A.; Kutov, D.; Shikhaliev, K.; Potapov, A.; Krysin, M.; Zubkov, F.; Sapronova, L.; Ataullakhanov, F.; Sulimov, V. New factor Xa inhibitors based on 1,2,3,4-tetrahydroquinoline developed by molecular modelling (2019), J. Mol. Graph. Model., 89, 215-224 .
[Pryzdial 2016] Pryzdial, E.L.; Meixner, S.C.; Talbot, K.; Eltringham-Smith, L.J.; Baylis, J.R.; Lee, F.M.; Kastrup, C.J.; Sheffield, W.P. Thrombolysis by chemically modified coagulation factor Xa (2016), J. Thromb. Haemost., 14, 1844-1854 .
[Verhoef 2017] Verhoef, D.; Visscher, K.M.; Vosmeer, C.R.; Cheung, K.L.; Reitsma, P.H.; Geerke, D.P.; Bos, M.H.A. Engineered factor Xa variants retain procoagulant activity independent of direct factor Xa inhibitors (2017), Nat. Commun., 8, 528 .
[Gera 2018] Gera, O.; Bushi, D.; Ben Shimon, M.; Artan-Furman, A.; Harnof, S.; Maggio, N.; Dori, A.; Chapman, J.; Shavit-Stein, E. Local regulation of thrombin activity by factor Xa in peripheral nerve Schwann cells (2018), Neuroscience, 371, 445-454 .
[Yegneswaran 2015] Yegneswaran, S.; Banerjee, Y.; Fernandez, J.A.; Deguchi, H.; Griffin, J.H. Lyso-sulfatide binds factor Xa and inhibits thrombin generation by the prothrombinase complex (2015), PLoS ONE, 10, e0135025 .